Pathway figure: cGAS-STING Targeting Offers Novel Therapeutic Opportunities in Liver Diseases
Paper: cGAS-STING Targeting Offers Novel Therapeutic Opportunities in Liver Diseases. Yumin Wang, et al. Drug Des Devel Ther. 2025;19(NA). PMC12256062, F7

Caption: Chemical structures of small molecules targeting cGAS-STING signaling pathway to treat liver diseases
